Target: PDHX
Organism: Homo sapiens
Identifier: O00330
Protein name: Pyruvate dehydrogenase protein X component, mitochondrial

Regulation collected from pathway and interaction resources:
1. PDK2 ([Pyruvate dehydrogenase (acetyl-transferring)] kinase isozyme 2, mitochondrial) acts on PDHX [HPRD, PhosphoPoint, SPIKE; PMID 12573248, 12816949, 16189514]
2. AR (Androgen receptor) regulates transcription of PDHX [HTRIdb; PMID 20610535]
3. FOXO1 (Forkhead box protein O1) represses transcription of PDHX [SIGNOR; PMID 12488434]
4. FOXP3 (Forkhead box protein P3) regulates transcription of PDHX [HTRIdb; PMID 20554955]
5. PAX6 (Paired box protein Pax-6) represses transcription of PDHX [RegNetwork, TRED, TRRUST, DoRothEA confidence A; PMID 12783165]
6. YY1 (Transcriptional repressor protein YY1) induces transcription of PDHX [ORegAnno, DoRothEA confidence D; PMID 22951020]
7. Binding partners, no direction known: DLAT [HINT, HPRD, Lit-BM-17, SPIKE; PMID 14638692, 21988832, 16189514]; DLD [DIP, HINT, HPRD, HuRI, IntAct, Lit-BM-17, SPIKE; PMID 16442803, 16263718, 33961781, 32296183, 26186194, 17145710]; EWSR1 [HPRD, SPIKE; PMID 16189514, 16713569]; PDHB [HPRD, SPIKE, Wang; PMID 7864652, 16189514]

Intercellular roles and location: intracellular
SIGNOR pathways: GLP-1 and GIP receptor signaling in PDAC